RHEA:49736: violacein synthase

Enzyme classification: EC 1.14.13.224, violacein synthase
Equation: protodeoxyviolaceinate + NADH + 2 O2 + 2 H(+) = deoxyviolacein + CO2 + NAD(+) + 2 H2O
Left side:
- protodeoxyviolaceinate: CHEBI:90907; formula C21H14N3O2, charge -1; SMILES O=C([O-])c1[nH]c(-c2c[nH]c3ccccc23)cc1-c1c[nH]c2ccccc12
- NADH [NADH(2−)]: CHEBI:57945; formula C21H27N7O14P2, charge -2; SMILES NC(=O)C1=CN([C@@H]2O[C@H](COP(=O)([O-])OP(=O)([O-])OC[C@H]3O[C@@H](n4cnc5c(N)ncnc54)[C@H](O)[C@@H]3O)[C@@H](O)[C@H]2O)C=CC1
- 2 x O2 [dioxygen]: CHEBI:15379; formula O2, charge 0; SMILES O=O
- 2 x H(+) [hydron]: CHEBI:15378; formula H, charge 1; SMILES [H+]
Right side:
- deoxyviolacein: CHEBI:131915; formula C20H13N3O2, charge 0; SMILES O=C1NC(c2c[nH]c3ccccc23)=C/C1=C1\C(=O)Nc2ccccc21
- CO2 [carbon dioxide]: CHEBI:16526; formula CO2, charge 0; SMILES O=C=O
- NAD(+) [NAD(1−)]: CHEBI:57540; formula C21H26N7O14P2, charge -1; SMILES NC(=O)c1ccc[n+]([C@@H]2O[C@H](COP(=O)([O-])OP(=O)([O-])OC[C@H]3O[C@@H](n4cnc5c(N)ncnc54)[C@H](O)[C@@H]3O)[C@@H](O)[C@H]2O)c1
- 2 x H2O [water]: CHEBI:15377; formula H2O, charge 0; SMILES O
Reaction SMILES (left to right): O=C([O-])C1=C(C2=CNC3=C2C=CC=C3)C=C(C2=CNC3=C2C=CC=C3)N1.NC(=O)C1=CN([C@@H]2O[C@H](COP(=O)([O-])OP(=O)([O-])OC[C@H]3O[C@@H](N4C=NC5=C4N=CN=C5N)[C@H](O)[C@@H]3O)[C@@H](O)[C@H]2O)C=CC1.O=O.O=O.[H+].[H+]>>O=C1NC(C2=CNC3=CC=CC=C32)=C/C1=C1\C(=O)NC2=CC=CC=C21.O=C=O.NC(=O)C1=CC=C[N+]([C@@H]2O[C@H](COP(=O)([O-])OP(=O)([O-])OC[C@H]3O[C@@H](N4C=NC5=C4N=CN=C5N)[C@H](O)[C@@H]3O)[C@@H](O)[C@H]2O)=C1.[H]O[H].[H]O[H]
Status: approved, chemically balanced.
Comment: Multi-step reaction: RHEA:49668 and RHEA:49744.

Literature: PMID:21779844, PMID:17176066, PMID:17925955
